Organism: Leuconostoc mesenteroides subsp. mesenteroides ATCC 8293
Source: RegPrecise 3
Regulator type: RNA regulatory element
Size: 1 genes in 1 operons
Method: comparative genomics reconstruction; positions are relative to the first gene's start codon

Regulated operons:
- valS. Element: AATAATCTTAGAGGA... at -234 (score 76.9). Genes: valS (LEUM_0322): Valyl-tRNA synthetase (EC 6.1.1.9).

Regulon: T-box(Val) regulon
Biological process: Amino acid metabolism
Effector: Val-tRNA
Regulator family: RF00230
Regulog: T-box(Val) - Lactobacillaceae
